Ferroptosis
Microglia programmed cell death in neurodegenerative diseases and CNS injury. Ling Cai, et al. Apoptosis. 2024 Dec 10;30(1-2). PMC11799081, F3

Mechanisms of Ferroptosis. The mechanisms of ferroptosis can be primarily categorized into two pathways: GXP4-dependent and non-GXP4-dependent. The former pathway is inhibited by erastin and RSL3, and the inactivation of GPX4 results in the accumulation of PLOOH, potentially leading to rapid and irreparable membrane damage, ultimately causing cellular iron toxicity. The latter pathway involves FSP1, which loses its inhibitory effect on lipid peroxidation and ferroptosis when its NADH: ubiquinone oxidoreductase activity is compromised. In addition, electrons may escape from cellular redox reactions and be trapped by oxygen to form peroxides (H2O2). The fenton reaction then oxidizes Fe2+ and H2O2 to produce hydroxyl radicals, which react with lipids to form lipid free radicals, triggering lipid peroxidation and leading to ferroptosis. GXP4: glutathione peroxidase 4; PLOOH: phospholipid hydroperoxide; FSP1: ferroptosis suppressor protein 1
